Regulon: NagR regulon
Organism: Lactobacillus reuteri JCM 1112
Source: RegPrecise 3
Regulator type: Transcription factor
Size: 2 genes in 2 operons
Method: comparative genomics reconstruction; positions are relative to the first gene's start codon
Biological process: N-acetylglucosamine utilization
Effector: N-acetylglucosamine-6-phosphate
Regulator family: GntR/Others
Regulator locus tag: LAR_0271
Regulog: NagR - Lactobacillaceae

Regulated operons:
- nagR. Site: AAATTGGTCTAGATTTTTGG at -82 (score 4.2). Genes: nagR (LAR_0271): Transcriptional regulator of N-Acetylglucosamine utilization, GntR family.
- glmS. Sites: TAAATCATATAGACCAATCT at -134 (score 4.4); CTAGTTATCTATACCAATTT at -43 (score 4.4). Genes: glmS (LAR_0405): Glucosamine--fructose-6-phosphate aminotransferase [isomerizing] (EC 2.6.1.16).
